Organism: Homo sapiens

Causal relations, from stimulus to outcome:
WNT7A (Protein Wnt-7a) [extracellular] up-regulates the activity of LRP5 [receptor] by binding.
  Evidence (PMID 15578921; Homo sapiens): Wnt proteins bind to the frizzled receptors and lrp5/6 co-receptors, and through stabilizing the critical mediator betBeta-catenin, initiate a complex signaling cascade that plays an important role in regulating cell proliferation and differentiation.

WNT7A [extracellular] up-regulates the activity of Frizzled (protein family) [receptor] by binding.
  Evidence (PMID 15578921; Homo sapiens): Wnt proteins bind to the frizzled receptors and lrp5/6 co-receptors, and through stabilizing the critical mediator betBeta-catenin, initiate a complex signaling cascade that plays an important role in regulating cell proliferation and differentiation.

WNT7A [extracellular] up-regulates the activity of LRP6 [receptor] by binding.
  Evidence (PMID 15578921; Homo sapiens): Wnt proteins bind to the frizzled receptors and lrp5/6 co-receptors, and through stabilizing the critical mediator betBeta-catenin, initiate a complex signaling cascade that plays an important role in regulating cell proliferation and differentiation.

WNT11 (Protein Wnt-11) [extracellular] up-regulates the activity of LRP6 [receptor] by binding.
  Evidence (PMID 15578921; Homo sapiens): Wnt proteins bind to the frizzled receptors and lrp5/6 co-receptors, and through stabilizing the critical mediator betBeta-catenin, initiate a complex signaling cascade that plays an important role in regulating cell proliferation and differentiation.

WNT11 [extracellular] up-regulates the activity of Frizzled (protein family) [receptor] by binding.
  Evidence (PMID 16273260; Homo sapiens, lung cancer cell, melanoma cell): Human wnt5a, wnt5b and wnt11 are non-canonical wnt ligands transducing pcp signals through fzd3 or fzd6 receptors.

WNT1 (Proto-oncogene Wnt-1) [extracellular] up-regulates CTNNB1 (indirect).
  Evidence (PMID 11149923; Rattus norvegicus): Wnt-1 signaling inhibited the cytochrome c release and the subsequent caspase-9 activation induced by chemotherapeutic drugs, including both vincristine and vinblastine. Furthermore, we found that wnt-1-mediated cell survival was dependent on the activation of beta-catenin/t cell factor (tcf) transcription

WNT1 [extracellular] up-regulates the activity of LRP6 [receptor] by binding.
  Evidence (PMID 21078818; Homo sapiens, HEK-293 cell): Ligands such as wnt1, wnt3a, and wnt8 couple the seventransmembrane domain receptor frizzled (fzd) and the single-membrane-spanning low-density receptor-related protein 5/6 (lrp5/6) to activate wnt?Beta-catenin signaling.

WNT1 [extracellular] up-regulates the activity of LRP5 [receptor] by binding.
  Evidence (PMID 21078818; Homo sapiens, HEK-293 cell): Ligands such as wnt1, wnt3a, and wnt8 couple the seventransmembrane domain receptor frizzled (fzd) and the single-membrane-spanning low-density receptor-related protein 5/6 (lrp5/6) to activate wnt?Beta-catenin signaling.
  Evidence (PMID 15578921; Homo sapiens): Wnt proteins bind to the frizzled receptors and lrp5/6 co-receptors, and through stabilizing the critical mediator betBeta-catenin, initiate a complex signaling cascade that plays an important role in regulating cell proliferation and differentiation.

WNT1 [extracellular] up-regulates the activity of Frizzled (protein family) [receptor] by binding.
  Evidence (PMID 16936075; Mus musculus, muscle): Here, we report that the Wnt signal is transduced in muscle progenitor cells by at least two Frizzled (Fz) receptors (Fz1 and/or Fz6)

WNT5A (Protein Wnt-5a) [extracellular] up-regulates the activity of LRP6 [receptor] by binding.
  Evidence (PMID 15578921; Homo sapiens): Wnt proteins bind to the frizzled receptors and lrp5/6 co-receptors, and through stabilizing the critical mediator betBeta-catenin, initiate a complex signaling cascade that plays an important role in regulating cell proliferation and differentiation.

WNT5A [extracellular] up-regulates the activity of Frizzled (protein family) [receptor] by binding.
  Evidence (PMID 16273260; Homo sapiens): Human wnt5a, wnt5b and wnt11 are non-canonical wnt ligands transducing pcp signals through fzd3 or fzd6 receptors.

WNT3A (Protein Wnt-3a) [extracellular] up-regulates the activity of Frizzled (protein family) [receptor] by binding.
  Evidence (PMID 21078818; Homo sapiens): Ligands such as wnt1, wnt3a, and wnt8 couple the seventransmembrane domain receptor frizzled (fzd) and the single-membrane-spanning low-density receptor-related protein 5/6 (lrp5/6) to activate wnt Beta-catenin signaling.

WNT3A [extracellular] up-regulates the activity of LRP5 [receptor] by binding.
  Evidence (PMID 15578921; Homo sapiens): Wnt proteins bind to the frizzled receptors and lrp5/6 co-receptors, and through stabilizing the critical mediator betBeta-catenin, initiate a complex signaling cascade that plays an important role in regulating cell proliferation and differentiation.
  Evidence (PMID 21078818; Homo sapiens): Ligands such as wnt1, wnt3a, and wnt8 couple the seventransmembrane domain receptor frizzled (fzd) and the single-membrane-spanning low-density receptor-related protein 5/6 (lrp5/6) to activate wnt?Beta-catenin signaling.All the frizzled genes studied have

WNT3A [extracellular] up-regulates the activity of LRP6 [receptor] by binding.
  Evidence (PMID 16890161; Homo sapiens, HeLa-S3 cell): Here, we present evidence that lrp6 is internalized with caveolin and that the components of this endocytic pathway are required not only for wnt-3a-induced internalization of lrp6 but also for accumulation of beta-catenin.
  Evidence (PMID 15578921; Homo sapiens): Wnt proteins are a large family of secreted glycoproteins. Wnt proteins bind to the Frizzled receptors and LRP5/6 co-receptors, and through stabilizing the critical mediator betBeta-catenin, initiate a complex signaling cascade that plays an important role in regulating cell proliferation and differentiation.
  Evidence (PMID 21078818; Homo sapiens, HEK-293 cell): Ligands such as wnt1, wnt3a, and wnt8 couple the seventransmembrane domain receptor frizzled (fzd) and the single-membrane-spanning low-density receptor-related protein 5/6 (lrp5/6) to activate wnt?Beta-catenin signaling.All the frizzled genes studied have

Wnt (protein family: WNT10B, WNT7A, WNT9A, WNT9B, WNT11, WNT1, WNT2, WNT5A, WNT3, WNT3A, WNT4, WNT7B, WNT2B, WNT8B, WNT10A, WNT8A, WNT5B, WNT16, WNT6) [extracellular] up-regulates the activity of LRP6 [receptor] by binding.
  Evidence (PMID 15578921; Homo sapiens): Wnt proteins bind to the frizzled receptors and lrp5/6 co-receptors, and through stabilizing the critical mediator betBeta-catenin, initiate a complex signaling cascade that plays an important role in regulating cell proliferation and differentiation.

LRP5 (Low-density lipoprotein receptor-related protein 5) [receptor] destabilizes GSK3B/Axin/APC (complex) by relocalization.
  Evidence (PMID 11336703; Homo sapiens): Lrp-5, a close homolog of lrp-6 (hey et al., 1998), functions as a coreceptor for wnt proteins in mammalian cells and that it can transduce the canonical wnt signals, at least in part by binding and recruiting axin to membranes

LRP6 (Low-density lipoprotein receptor-related protein 6) [receptor] down-regulates the activity of GSK3B/Axin/APC (complex) by binding.
  Evidence (PMID 19107203; Homo sapiens; PPPSPxS motif in LRP6/5 must be phosphorylated.): These observations demonstrate that phosphorylated lrp6/5 both recruits and directly inhibits gsk3beta using two distinct portions of its cytoplasmic sequence binding of wnts to the coreceptors frizzled and lrp6/5 leads to phosphorylation of pppspxs motifs in the lrp6/5 intracellular region and the inhibition of gsk3beta bound to the scaffold protein axin.These Observations demonstrate that phosphorylated lrp6/5 both recruits and directly inhibits gsk3beta using two distinct portions of its cytoplasmic sequence.

Frizzled (protein family: FZD9, FZD6, FZD7, FZD5, FZD2, FZD8, FZD3, FZD4, FZD10, FZD1) [receptor] up-regulates the activity of GNAS by binding.
  Evidence (PMID 22944199; Homo sapiens, muscle, skeletal muscle): Wnt7a binding to fzd7 activates pi3k through a g protein alpha s- dependent mechanism.

Frizzled (protein family) [receptor] up-regulates the activity of DVL1 by binding.
  Evidence (PMID 22944199; Homo sapiens): When canonical wnts bind to their respective fzd receptors, heterotrimeric g-proteins and dsh get activated and lead to the recruitment of axin to the fzd co-receptor lrp.

CTNNB1 (Catenin beta-1) up-regulates the activity of MYOD1 [nuclear factor] by binding.
  Evidence (PMID 18316399; Homo sapiens, muscle): We showed that beta-catenin interacts directly with myod, a basic helix-loop-helix transcription factor essential for muscle differentiation and enhances its binding to e box elements and transcriptional activity.

CTNNB1 up-regulates the activity of LEF1 [nuclear factor] by binding.
  Evidence (PMID 21078818; Homo sapiens): Phosphorylated lrp5/6 leads to inhibition of the so-called beta-catenin destruction complex (which includes axin, gsk3, dvl, ck1, and the tumor suppressor adenomatous polyposis coli), resulting in the stabilization and translocation of beta-catenin in the nucleus, where it activates target genes through binding to tcf/lef transcription factors.
  Evidence (PMID 23151663; Homo sapiens): Upon wnt activation, cytoplasmic beta-catenin is stabilized and enters the nucleus, where it associates with transcription factors, notably tcf (t cell factor) and lef (lymphoid enhancer-binding factor), to regulate the transcription of target genes. Thus beta-catenin regulates gene expression by direct interaction with transcription factors such as lef-1, providing a molecular mechanism for the transmission of signals, from cell-adhesion components or wnt protein to the nucleus.
  Evidence (PMID 15735151; Homo sapiens, T-lymphocyte): Activated dvl binds and inhibits the phosphorylation of beta catenin by gsk3beta/alfa, blocking beta catenin degradation), so that beta catenin accumulates and translocates to the nucleus, where it interacts with the t cell specific factor (tcf)/lymphoid enhancer binding factor 1 (lef-1) transcription factor and induces the transcription of target genes such as c-jun, c-myc, and cyclin d1

DVL1 (Segment polarity protein dishevelled homolog DVL-1) down-regulates the activity of GSK3B/Axin/APC (complex) by binding.
  Evidence (PMID 20837657; Homo sapiens): In canonical wnt signaling, dsh phosphorylation inhibits the apcaxingsk3 complex, leading to beta-catenin stabilization.
  Evidence (PMID 10196136; Chlorocebus aethiops, COS cell): We have recently found that Dvl-1 directly binds to Axin and that the binding of Dvl-1 to Axin does not affect the interaction of GSK-3beta with Axin. It is possible that the binding of Dvl to Axin induces the structural change of the Axin complex; therefore GSK-3beta does not effectively phosphorylate Axin. This is the first demostration showing that Dvl inhibits the function of GSK-3beta directly.

DVL1 up-regulates the activity of DAAM1 by binding.
  Evidence (PMID 19365405; Homo sapiens): B-catenin-independent wnt signaling can activate rho family gtpases through at least two mechanisms: (1) direct activation of rac1 by dvl;and (2) activation of rhoa via dvl-associated activator of morphogenesis-1 (daam1), possibly through the weak-similarity guaninenucleotide exchange factor (wgef)1.

DVL1 up-regulates the activity of RAC1 by binding.
  Evidence (PMID 19365405; Homo sapiens): B-catenin-independent wnt signaling can activate rho family gtpases through at least two mechanisms: (1) direct activation of rac1 by dvl;and (2) activation of rhoa via dvl-associated activator of morphogenesis-1 (daam1), possibly through the weak-similarity guaninenucleotide exchange factor (wgef)1.

DVL1 up-regulates the activity of RAC1 (indirect).
  Evidence (PMID 23151663; Homo sapiens): In pcp , dvl binds to proteins such as pkc, atypical pkc (apkc), dvl associated activator of morphogenesis 1 (daam1), dvl-associating protein with a high frequency of leu residues (daple) and partitioning defective 6 (par6), which are important for the regulation of small gtpases such as rho and rac and, consequently, the cytoskeleton and cell polarity58.

GNAS (Guanine nucleotide-binding protein G(s) subunit alpha isoforms short) up-regulates GSK3B/Axin/APC (complex) by binding.
  Evidence (PMID 16293724; Homo sapiens, colonic cancer cell): We show that pge2 stimulates colon cancer cell growth through its heterotrimeric guanine nucleotide-binding protein (g protein) coupled receptor, ep2, by a signaling route that involves the activation of phosphoinositide 3-kinase and the protein kinase akt by free g protein bg subunits and the direct association of the g protein as subunit with the regulator of g protein signaling (rgs) domain of axin.

GNAS up-regulates the activity of ADCY1 by binding.
  Evidence (PMID 17652154; Homo sapiens): Because adenylyl cyclases are directly activated by G(s)alpha and the carboxyl termini of the various Galpha proteins determine their receptor coupling specificity, we proposed a set of chimeric G(s)alpha where the COOH-terminal five amino acids are replaced by those of other Galpha proteins and used these to dissect the potential Galpha linked to a given GPCR

GSK3B/Axin/APC (complex: AXIN1, APC, GSK3B) down-regulates the activity of CTNNB1 by phosphorylation at Ser37 (YLDSGIHsGATTTAP), Ser33 (QQQSYLDsGIHSGAT), Thr41 (GIHSGATtTAPSLSG).
  Evidence (PMID 11955436; Homo sapiens): Wnt regulation of beta-catenin degradation is essential for development and carcinogenesis. beta-catenin degradation is initiated upon amino-terminal serine/threonine phosphorylation, which is believed to be performed by glycogen synthase kinase-3 (GSK-3) in complex with tumor suppressor proteins Axin and adnomatous polyposis coli (APC).
  Evidence (PMID 16293724; Homo sapiens, colonic cancer cell): This leads to the inactivation and release of glycogen synthase kinase 3beta from its complex with axin, thereby relieving the inhibitory phosphorylation of beta-catenin and activating its signaling pathway.
  Evidence (PMID 19303846; Homo sapiens, neuron, brain): GSK3β regulates β-catenin stability by phosphorylating serine and threonine residues (Ser33/37 and Thr41) important for targeting β-catenin for ubiquitin-dependent proteasomal degradation
  Evidence (PMID 23151663; Homo sapiens): Beta-catenin phosphorylation in vivo is sequentially carried out by two distinct kinases, ckialfa and gsk-3. Ckialfa phosphorylation of s45 proceeds and is required for subsequent gsk-3 phosphorylation of t41, s37, and s33 one key substrate of gsk3 is the transcriptional co-activator beta catenin, whichis inactivated by gsk3 mediated phosphorylation and targeted for proteasomal degradation in unstimulated cells.
  Evidence (PMID 16293724; Homo sapiens, colonic cancer cell): Because phosphorylation of β-catenin by GSK-3β leads to its rapid ubiquitination and subsequent degradation in the proteosome, inactivation of GSK-3β is often a prerequisite for stimulating the accumulation, nuclear translocation, and functional activity of β-catenin

GSK3B/Axin/APC (complex) down-regulates CTNNB1 by binding.
  Evidence (PMID 22083140; Homo sapiens): The role of apc is less clear, but it clearly binds to both b-catenin and axin, and could shuttle b-catenin from the plasma membrane and nucleus to the cytoplasmic axin complex.

GSK3B/Axin/APC (complex) up-regulates the activity of LRP6 [receptor] by phosphorylation at Ser1490 (AILNPPPsPATERSH).
  Evidence (PMID 16341017; Mus musculus, MEF cell): Glycogen synthase kinase 3 (gsk3), which is known for its inhibitory role in wnt through the promotion of beta-catenin phosphorylation and degradation, mediates the phosphorylation and activation of lrp6. We show that wnt induces sequential phosphorylation of lrp6 by gsk3 and casein kinase 1, and this dual phosphorylation promotes the engagement of lrp6 with the scaffolding protein axin.

LEF1 (Lymphoid enhancer-binding factor 1) [nuclear factor] increases the expression of MYF5 [nuclear factor] by transcriptional regulation (indirect).
  Evidence (PMID 16936075; Homo sapiens, muscle; The other members of the Lef1 HMGB1 protein super-family, Tcf1 and Tcf3, were also expressed in the PSM and the newly formed somites, although at a lower level than was Lef1.): Furthermore, we show that direct activation is mediated by binding of the tcf-lef/ - catenin complex to the myf5 epaxial enhancer and to a newly identified element upstream of this enhancer.

LEF1 [nuclear factor] increases the expression of PITX2 [nuclear factor] by transcriptional regulation (indirect).
  Evidence (PMID 19850024; Homo sapiens, muscle): These results suggest that wnt/lef1 signaling regulates epaxial myogenesis via pitx2 but that this link is uncoupled in other regions of the body, emphasizing the unique molecular networks that control the development of various muscles in vertebrates. The pitx2 promoter contains tcf/lef binding sites and expression can be induced by licl, which activates the canonical wnt signaling pathway

RAC1 (Ras-related C3 botulinum toxin substrate 1) up-regulates the activity of MAPK8 by binding.
  Evidence (PMID 22252525; Homo sapiens): The mechanism by which pak1 induced cancer growth might involve activation of jnk in the non-canonical wnt pathway, frizzled uses galfaq or galfai and gbetagamma dimers to activate phospholipase c (plc), resulting in protein kinase c (pkc) activation and calcium mobilization that regulates the transcription factor nfat, and frizzled also signals through the small gtpases rho and rac to c-jun n-terminal kinase (jnk), which activates the ap1 transcription factor.

RAC1 up-regulates MAPK8 by binding.
  Evidence (PMID 17251915; Homo sapiens): The mechanism by which pak1 induced cancer growth might involve activation of jnk in the non-canonical wnt pathway, frizzled uses galfaq or galfai and gbetagamma dimers to activate phospholipase c (plc), resulting in protein kinase c (pkc) activation and calcium mobilization that regulates the transcription factor nfat, and frizzled also signals through the small gtpases rho and rac to c-jun n-terminal kinase (jnk), which activates the ap1 transcription factor.

ADCY1 (Adenylate cyclase type 1) up-regulates 3',5'-cyclic AMP (small molecule) by chemical modification.
  Evidence (PMID 22863277; Homo sapiens): To further explore the role of camp signaling in the hippo pathway, we treated cells with forskolin, an activator of adenylyl cyclase that results in cAMP production.
  Evidence (PMID 17251915; Homo sapiens): Typically Gas stimulates adenylyl cyclase and increases levels of cyclic amp (camp), whereas galfai inhibits adenylyl cyclase and lowers camp levels, and members of the galfaq family bind to and activate phospholipase c (plc), which cleaves phosphatidylinositol bisphosphate (pip2) into diacylglycerol and inositol triphosphate (ip3). The gbeta subunits and ggamma subunits function as a dimer to activate many molecules, including phospholipases, ion channels and lipid kinases.

DAAM1 (Disheveled-associated activator of morphogenesis 1) up-regulates the activity of RAC1 (indirect).
  Evidence (PMID 23151663; Homo sapiens): In pcp, dvl binds to proteins such as pkc, atypical pkc (apkc), dvl?associated Activator of morphogenesis 1 (daam1), dvl-associating protein with a high frequency of leu residues (daple) and partitioning defective 6 (par6), which are important for the regulation of small gtpases such as rho and rac and, consequently, the cytoskeleton and cell polarity58.

DAAM1 up-regulates the activity of RHOA by binding.
  Evidence (PMID 19365405; Homo sapiens): B-catenin-independent wnt signaling can activate rho family gtpases through at least two mechanisms: (1) direct activation of rac1 by dvl;and (2) activation of rhoa via dvl-associated activator of morphogenesis-1 (daam1), possibly through the weak-similarity guaninenucleotide exchange factor (wgef)1.

MYF5 (Myogenic factor 5) [nuclear factor] up-regulates Skeletal_muscle_differentiation (phenotype) (indirect).
  Evidence (PMID 8288123; Homo sapiens): The myogenic regulators myod, myogenin, myf5, and mrf4 share -80% amino acid identity within a basic helix-loop--helix (bhlh) motif that mediates dimerization and dna binding. / myogenic bhlh proteins form heterodimers with ubiquitous bhlh proteins, known as e proteins, and activate the transcription of muscle-specific genes by binding to the e-box consensus sequence (canntg) in muscle gene promoters and enhancers.

PITX2 (Pituitary homeobox 2) [nuclear factor] increases the expression of MYOD1 [nuclear factor] by transcriptional regulation (indirect).
  Evidence (PMID 20978076; Homo sapiens, muscle): We show that pitx2 is crucial for the onset of myod gene expression in limb muscle progenitors and that it acts on the myod core enhancer.

3',5'-cyclic AMP (small molecule) up-regulates PRKACA by chemical activation.
  Evidence (PMID 22863277; Homo sapiens, HEK-293 cell): The cAMP signaling cascade can activate protein kinase a (PKA)
  Evidence (PMID 16293724; Homo sapiens): Pge2 receptors are coupled to the G protein Gs, which causes accumulation of cyclic adenosine monophosphate (cAMP) and activates protein kinase a (PKA), we confirmed that PGE2 treatment or transfection of cells with the active catalytic subunit of PKA also stimulated the activity of a cAMP-responsive-element driven reporter gene (CRE-luc).

MAPK8 (Mitogen-activated protein kinase 8) up-regulates LRP6 [receptor] by phosphorylation.
  Evidence (PMID 20974802; Homo sapiens, HEK-293 cell): We show that several proline-directed mitogen-activated protein kinases (mapks), such as p38, erk1/2, and jnk1 are sufficient and required for the phosphorylation of ppps/tp motifs of lrp6. External stimuli, which control the activity of mapks, such as phorbol esters and fibroblast growth factor 2 (fgf2) control the choice of the lrp6-ppps/tp kinase and regulate the amplitude of lrp6 phosphorylation and wnt/beta-catenin-dependent transcription.

MAPK8 up-regulates the activity of JUN [nuclear factor] by phosphorylation at Ser63 (KNSDLLTsPDVGLLK), Ser73 (VGLLKLAsPELERLI).
  Evidence (PMID 8137421; Chlorocebus aethiops, COS cell): The jnk-mediated phosphorylation of both ser63 and ser73 within the transactivation domain of c-jun potentiates its transcriptional activity.
  Evidence (PMID 8137421; Chlorocebus aethiops, COS-7 cell): JNK1 binds to the c-Jun transactivation domain and phosphorylates it on Ser-63 and Ser-73. The effect on AP-1 transcriptional activity results, in part, from enhanced phosphorylation of the c-Jun NH2-terminal activation domain.

RHOA (Transforming protein RhoA) up-regulates the activity of ROCK1 by binding.
  Evidence (PMID 23151663; Homo sapiens): Planar cell polarity (pcp) signalling triggers activation of the small gtpases rhoa and rac1, which in turn activate rho kinase (rock) and jun-n-terminal kinase (jnk), respectively, leading to actin polymerization and microtubule stabilization.

PRKACA (cAMP-dependent protein kinase catalytic subunit alpha) up-regulates the activity of CTNNB1 by phosphorylation at Ser675 (QDYKKRLsVELTSSL), Ser552 (QDTQRRTsMGGTQQQ).
  Evidence (PMID 16476742; Homo sapiens, HEK-293 cell): In the present study, we have shown that (i) beta-catenin can be phosphorylated by protein kinase a (pka) in vitro and in intact cells at two novel sites, ser-552 and ser-675;(ii) phosphorylation by pka promotes the transcriptional activity (tcf/lef transactivation) of beta-catenin
  Evidence (PMID 16199882; Homo sapiens, HEK-293 cell): Although pka did not affect the formation of a complex between glycogen synthase kinase 3beta (gsk-3beta), beta-catenin, and axin, phosphorylation of beta-catenin by pka inhibited ubiquitination of beta-catenin in intact cells and in vitro.

PRKACA up-regulates the activity of LRP6 [receptor] by phosphorylation.
  Evidence (PMID 18981475; Rattus norvegicus, osteoblast): These results suggest that camppka activation is involved in activation of lrp6(...) our results demonstrate that lrp6 can be directly phosphorylated by pka catalytic subunit.

PRKACA down-regulates the activity of RHOA by phosphorylation at Ser188 (ARRGKKKsGCLVL).
  Evidence (PMID 12654918; Mus musculus): PKA phosphorylates RhoA on Ser188. the addition of a negative charge to Ser188 is sufficient to diminish both RhoA activation and activity within the context of a cell.

PRKACA up-regulates the activity of CREB1 [nuclear factor] by phosphorylation.
  Evidence (PMID 21902831; Homo sapiens, skeletal muscle): Phosphorylation of CREB by PKA allows it to initiate the transcription of genes that contain a CRE element, two of which are PAX3 and MYF5.
  Evidence (PMID 15568017; Mus musculus, embryonic cell line): Using a combination of in vitro explant assays, mutant analysis and gene delivery into mouse embryos cultured ex vivo, we demonstrate that adenylyl cyclase signalling via PKA and its target transcription factor CREB are required for WNT-directed myogenic gene expression.

ROCK1 (Rho-associated protein kinase 1) up-regulates the activity of MAPK8 by phosphorylation.
  Evidence (PMID 15068801; Homo sapiens): Instead, we found that rock activates jnk, which then phosphorylates c-jun and atf2 when bound to the c-jun promoter.

ROCK1 up-regulates Brown_adipogenesis (phenotype) (indirect).
  Evidence (PMID 22944199; Homo sapiens, muscle, skeletal muscle): Other g protein-mediated pathways are the planar cell polarity (pcp) pathway (shown in blue) leading to the activation of rac/rho, c-jun n-terminal kinase (jnk), and/or rho-associated kinase (rock). Jnk can induce jun, which, together with fos, forms the ap-1 early response transcription factor. Both pcp pathways have been implicated in cytoskeletal rearrangements

JUN (Transcription factor Jun) [nuclear factor] up-regulates Brown_adipogenesis (phenotype) (indirect).
  Evidence (PMID 22944199; Homo sapiens, muscle, skeletal muscle): Other g protein-mediated pathways are the planar cell polarity (pcp) pathway (shown in blue) leading to the activation of rac/rho, c-jun n-terminal kinase (jnk), and/or rho-associated kinase (rock). Jnk can induce jun, which, together with fos, forms the ap-1 early response transcription factor. Both pcp pathways have been implicated in cytoskeletal rearrangements

CREB1 (Cyclic AMP-responsive element-binding protein 1) [nuclear factor] increases the expression of CTNNB1 by transcriptional regulation (indirect).
  Evidence (PMID 10775268; Xenopus laevis): Here we demonstrate that the closely related acetyltransferases p300 and cbp potentiate beta-catenin-mediated activation of the siamois promoter

CREB1 [nuclear factor] increases the expression of MYOD1 [nuclear factor] by transcriptional regulation (indirect).
  Evidence (PMID 21902831; Homo sapiens, skeletal muscle): Chen et al. showed that phosphorylated creb is present at high levels in cells of the dermomyotome that express pax3, myod and myf5 and that this phosphorylation is critical for the induction of these genes.

CREB1 [nuclear factor] increases the expression of MYF5 [nuclear factor] by transcriptional regulation (indirect).
  Evidence (PMID 21902831; Homo sapiens, skeletal muscle): Chen et al. showed that phosphorylated creb is present at high levels in cells of the dermomyotome that express pax3, myod and myf5 and that this phosphorylation is critical for the induction of these genes.

CREB1 [nuclear factor] increases the expression of PAX3 [nuclear factor] by transcriptional regulation (indirect).
  Evidence (PMID 21902831; Homo sapiens, skeletal muscle): Chen et al. showed that phosphorylated creb is present at high levels in cells of the dermomyotome that express pax3, myod and myf5 and that this phosphorylation is critical for the induction of these genes.

PAX3 (Paired box protein Pax-3) [nuclear factor] up-regulates the activity of LEF1 [nuclear factor] by binding.
  Evidence (PMID 20006729; Homo sapiens): Pax3 binds to lef1 pax3 activity may directly effect the expression of factors regulated by signal transduction pathways dependent on lef1.

PAX3 [nuclear factor] increases the expression of MYOD1 [nuclear factor] by transcriptional regulation (indirect).
  Evidence (PMID 18854138; Homo sapiens, myoblast): Our cell-based assays and in vitro studies reveal a tight codependent partnership between foxo3 and pax3/7 to coordinately recruit rna polymerase ii and form a preinitiation complex (pic) to activate myod transcription in myoblasts.

PAX3 [nuclear factor] increases the expression of MYF5 [nuclear factor] by transcriptional regulation (indirect).
  Evidence (PMID 23384562; Homo sapiens, muscle): Direct molecular regulation of the myogenic determination gene myf5 by pax3, with modulation by six1/4 factors, is exemplified by the -111 kb-myf5 enhancer.

PAX3 [nuclear factor] increases the expression of PITX2 [nuclear factor] by transcriptional regulation (indirect).
  Evidence (PMID 21143873; Homo sapiens): Pitx genes, such as pitx2, which is positively regulated by pax3, have been implicated in myogenesis.

Genes: ADCY1, APC, AXIN1, CREB1, CTNNB1, DAAM1, DVL1, FZD1, FZD10, FZD2, FZD3, FZD4, FZD5, FZD6, FZD7, FZD8, FZD9, GNAS, GSK3B, JUN, LEF1, LRP5, LRP6, MAPK8, MYF5, MYOD1, PAX3, PITX2, PRKACA, RAC1, RHOA, ROCK1, WNT1, WNT10A, WNT10B, WNT11, WNT16, WNT2, WNT2B, WNT3, WNT3A, WNT4, WNT5A, WNT5B, WNT6, WNT7A, WNT7B, WNT8A, WNT8B, WNT9A, WNT9B

Pathway: WNT Signaling and Myogenesis
SIGNOR pathway: SIGNOR-WNT_Myogenesis

Wnt ligands activate a pathway that is related to a wide range of critical cell functions (e.g. cell division, migration, and synaptogenesis) and also play a fundamental role in skeletal muscle physiology.